Organism: Homo sapiens
Source: CORUM
Cell line: HeLa cells
Purification: cosedimentation through density gradient; chromatography technology; Identification by mass spectrometry
Reference: PMID 15070726

Subunits (5):
- ABI1 (abl interactor 1): Abl interactor 1
- BRK1 (BRICK1 subunit of SCAR/WAVE actin nucleating complex): Protein BRICK1
- CYFIP1 (cytoplasmic FMR1 interacting protein 1): Cytoplasmic FMR1-interacting protein 1
- NCKAP1 (NCK associated protein 1): Nck-associated protein 1
- WASF2 (WASP family member 2): Actin-binding protein WASF2

Complex: WAVE2 complex
Proteins are only present in the complexed form, with the exception of Hspc (C3orf10). The complex is organized around a core of Nap and Abi. Sra is a peripheral subunit recruited on the Nap side, whereas the Wave and Hspc subunits are recruited on the Abi side of the core.
Synonyms: WAVE complex; WAVE regulatory complex (WRC)
Functions: small GTPase-mediated signal transduction; actin cytoskeleton; cell migration; actin cytoskeleton organization
